Ortholog: MICOS complex subunit MIC12
KEGG ortholog K17787
Symbol: MIC12

Functional classification:
- KEGG Orthology (KO) > Brite Hierarchies > Protein families: genetic information processing > Mitochondrial biogenesis
- Mitochondrial biogenesis > Mitochondrial protein import machinery > Inner mambrane > MICOS complex (yeast)

Genes in model organisms:
- Saccharomyces cerevisiae (budding yeast): MIC12

References:
- von der Malsburg K et al. Dual role of mitofilin in mitochondrial membrane organization and protein biogenesis. Dev Cell 21:694-707 (2011) doi:10.1016/j.devcel.2011.08.026
